KLRC2: innate immunity interactions
Curated in InnateDB. Organism: Homo sapiens.

- KLRC2 and KLRD1 directly interacts with HLA-E (direct interaction). surface plasmon resonance, PMID 18448674
- TYROBP directly interacts with KLRC2 (direct interaction). anti tag coimmunoprecipitation, PMID 15845448
- TYROBP forms a complex with KLRC2 and KLRD1 (complex assembly). anti tag coimmunoprecipitation, PMID 15845448